Schematic kyneurenine-mediated catabolism of tryptophan pathway
The metabolic network model of primed/naive human embryonic stem cells underlines the importance of oxidation-reduction potential and tryptophan metabolism in primed pluripotency. Meisam Yousefi, et al. Cell Biosci. 2019;9:71. PMC6716874, Fig. 7

Text mining of the figure suggests these Homo sapiens genes: IDO1, TSTD1, KMO
